# Chemokine receptors
Class: G protein-coupled receptor

Members:
1. CCR1: CCR1 (C-C motif chemokine receptor 1)
2. CCR2: CCR2 (C-C motif chemokine receptor 2)
3. CCR3: CCR3 (C-C motif chemokine receptor 3)
4. CCR4: CCR4 (C-C motif chemokine receptor 4)
5. CCR5: CCR5 (C-C motif chemokine receptor 5)
6. CCR6: CCR6 (C-C motif chemokine receptor 6)
7. CCR7: CCR7 (C-C motif chemokine receptor 7)
8. CCR8: CCR8 (C-C motif chemokine receptor 8)
9. CCR9: CCR9 (C-C motif chemokine receptor 9)
10. CCR10: CCR10 (C-C motif chemokine receptor 10)
11. CXCR1: CXCR1 (C-X-C motif chemokine receptor 1)
12. CXCR2: CXCR2 (C-X-C motif chemokine receptor 2)
13. CXCR3: CXCR3 (C-X-C motif chemokine receptor 3)
14. CXCR4: CXCR4 (C-X-C motif chemokine receptor 4)
15. CXCR5: CXCR5 (C-X-C motif chemokine receptor 5)
16. CXCR6: CXCR6 (C-X-C motif chemokine receptor 6)
17. CX3CR1: CX3CR1 (C-X3-C motif chemokine receptor 1)
18. XCR1: XCR1 (X-C motif chemokine receptor 1)
19. ACKR1: ACKR1 (atypical chemokine receptor 1 (Duffy blood group))
20. ACKR2: ACKR2 (atypical chemokine receptor 2)
21. ACKR3: ACKR3 (atypical chemokine receptor 3)
22. ACKR4: ACKR4 (atypical chemokine receptor 4)
23. ACKR5: ACKR5 (atypical chemokine receptor 5)
24. CCRL2: CCRL2 (C-C motif chemokine receptor like 2)